Pathway figure: Shifting epigenetic landscape in ERAlpha-independent, giredestrant-resistant disease
Paper: Loss of luminal lineage drives resistance to next-generation ERα antagonists in pretreated ER+ HER2− locally-advanced or metastatic breast cancer. Jackson Liang, et al. Nat Commun. 2026;17(NA). PMC13201648, F5

Caption: (Left) Patients who respond to giredestrant exhibit ERα-dependent, highly luminal disease in ER+ mBC. By contrast, non-responding (NR) patients lose ERα dependence and luminal features, and have elevated expression of target genes in orthogonal proliferation pathways, such as MAPK and TEAD. (Right) In vitro, the giredestrant-resistant state is marked by repression of ERα- and luminal lineage-associated chromatin regions and inhibition the corresponding transcriptional program. FOXA1/FOXM1-associated, ERα-independent chromatin regions become opened, enabling expression of orthogonal pathway target genes
